MNXR150906: methanol dehydrogenase (cytochrome c)

Reaction: a primary alcohol + 2 an oxidized cytochrome cL = an aldehyde + 2 a reduced cytochrome cL
Not balanced or not checked.
EC numbers: 1.1.2.7 (methanol dehydrogenase (cytochrome c))

The same reaction in each source database:
- MetaCyc RXN-11332: a primary alcohol + 2 an oxidized cytochrome cL = an aldehyde + 2 a reduced cytochrome cL + 2 H+
